Type: protein
Organism: Homo sapiens

Targets:
1. [this protein] up-regulates the quantity of IMP (small molecule) by chemical modification. PMID 26321268
2. [this protein] up-regulates the quantity of ammonium (small molecule) by chemical modification. PMID 26321268
3. [this protein] down-regulates the quantity of AMP (small molecule) by chemical modification. PMID 26321268
4. [this protein] down-regulates the quantity of water (small molecule) by chemical modification. PMID 26321268

Regulator: AMPD2
Identifier: Q01433
Protein name: AMP deaminase 2